ZDB-PUB-200426-21 dram1
GO-CAM causal activity model. Organism: Danio rerio.
Gene products: caspa, dram1, gsdmeb

Activities:
1. activity of dram1 [PMID 32332700]
   is causally upstream of defense response to bacterium [PMID 32332700]
2. activity of caspa [PMID 32332700]
   is causally upstream of or within pyroptotic inflammatory response [PMID 32332700]
3. activity of gsdmeb [PMID 32332700]
   is causally upstream of or within pyroptotic inflammatory response [PMID 32332700]